# ATP:(KDO)-lipid IVA 3-deoxy-alpha-D-manno-oct-2-ulopyranose 4-phosphotransferase
KEGG reaction R09767

## Equation
3-Deoxy-D-manno-octulosonyl-lipid IV(A) + ATP <=> 4-O-Phospho-alpha-Kdo-(2->6)-lipid IVA + ADP

## Compounds
ATP (C00002, C10H16N5O13P3)
ADP (C00008, C10H15N5O10P2)
3-Deoxy-D-manno-octulosonyl-lipid IV(A) (C06024, C76H142N2O30P2)
4-O-Phospho-alpha-Kdo-(2->6)-lipid IVA (C19877, C76H143N2O33P3)

## Substrate-product pairs
ATP / ADP (RC00002)
3-Deoxy-D-manno-octulosonyl-lipid IV(A) / 4-O-Phospho-alpha-Kdo-(2->6)-lipid IVA (RC00078)

## Pathways
Lipopolysaccharide biosynthesis (map00540)

## Enzymes
3-deoxy-D-manno-octulosonic acid kinase (EC 2.7.1.166)

## Orthologs
3-deoxy-D-manno-octulosonic acid kinase (kdkA, K11211)

## Cross-references
RHEA: 28509
